Reaction catalysed:
- (2E,6E)-farnesyl diphosphate + H2O = patchoulol + diphosphate
Rhea reactions: (2E,6E)-farnesyl diphosphate + H2O = patchoulol + diphosphate (RHEA:29503)
Cofactors recorded on its proteins: Mg(2+) (1), Mn(2+) (1)
Pathways recorded on its proteins:
- Secondary metabolite biosynthesis; terpenoid biosynthesis (1)

Swiss-Prot proteins (1 in 1 organisms):
- Pogostemon cablin (Patchouli) (Mentha cablin): Q49SP3

This is EC 4.2.3.70, patchoulol synthase.
Class: Lyases (EC 4.-.-.-) > Carbon-oxygen lyases (EC 4.2.-.-) > Acting on phosphates (EC 4.2.3.-)
